# AT1G74320, choline kinase (Arabidopsis thaliana)

Lipid-related gene in the LIPID MAPS Proteome Database (LMP010971). Gene ID 843772. UniProt Q8L518.

Synonyms: F1O17.1; F1O17_1
Alternate names: choline kinase
EC Number: 2.7.1.32
Summary: encodes a choline kinase, whose expression is induced by high salt and mannitol.
Catalytic Activity: ATP + choline = ADP + phosphocholine.
Function: Involved in phospholipid biosynthesis. Catalyzes the first step in phosphatidylcholine biosynthesis (By similarity). {ECO:0000250}.
Induction: By wounding, and salt and osmotic stresses. {ECO:0000269 PubMed:15147879}.
Pathway: Phospholipid metabolism; phosphatidylcholine biosynthesis; phosphocholine from choline: step 1/1.
Similarity: Belongs to the choline/ethanolamine kinase family. {ECO:0000305}.
KEGG pathways: Glycerophospholipid metabolism
Reactome pathways: Synthesis of PC; Synthesis of PE
GO function: ATP binding (IEA); choline kinase activity (IEA)
Domains: Choline/Ethanolamine kinase; Protein kinase-like domain